Reaction: T0901317 + LXR-alpha <-> activated LXR-alpha-ligand-complex (SABIO-RK)

Homo sapiens: enzyme, NR1H3 (Q13133). Source: 24-hydroxycholesterol sulfation by human cytosolic sulfotransferases: formation of monosulfates and disulfates, molecular modeling, sulfatase sensitivity, and inhibition of liver x receptor activation (PMID 19589875).
  T0901317 + LXR-alpha => activated LXR-alpha-ligand-complex